Organism: Escherichia coli K-12 MG1655
EC: 2.7.7.9
General function: Involved in enzyme regulator activity
Specific function: UTP + alpha-D-glucose 1-phosphate = diphosphate + UDP-glucose

Metabolites
Glucose 1-phosphate; Hydrogen ion; Pyrophosphate; UDP-Glucose; Uridine triphosphate

Gene Ontology
Function: catalytic activity; enzyme regulator activity; nucleotidyltransferase activity; transferase activity; transferase activity, transferring phosphorus-containing groups
Process: alcohol metabolic process; biosynthetic process; glucose metabolic process; hexose metabolic process; metabolic process; monosaccharide metabolic process; small molecule metabolic process; UDP-glucose metabolic process

References
PMID 9278503, PMID 16738553, PMID 9097040, PMID 8971705

Protein: UTP--glucose-1-phosphate uridylyltransferase (galF, b2042, UniProt P0AAB6); also called Alpha-D-glucosyl-1-phosphate uridylyltransferase, UDP-glucose pyrophosphorylase, UDPGP, Uridine diphosphoglucose pyrophosphorylase